linderalactone
organism not stated, Comparative Toxicogenomics Database, MeSH C477965

Linderalactone binds to protein:
- CHUK, KEAP1 (PMID 37741124)
